Pathway map for the production of terpenoid compounds
Biosynthesis of terpene compounds using the non-model yeast Yarrowia lipolytica: grand challenges and a few perspectives. Alyssa M. Worland, et al. Curr Opin Biotechnol. ;64:134-140. PMC7483885, F2

Using isoprene, a C5 terpene compound, as a building block, larger terpene molecules are created. Bacterial hosts employ the methylerythritol 4-phosphate (MEP) pathway (the non-mevalonate pathway, also called the DXP pathway) to synthesize isopentenyl diphosphate (IPP) and dimethylallyl diphosphate (DMAPP). The Entner-Doudoroff Pathway [] or nDXP route (synthesis of 1-deoxy-d-xylulose 5-phosphate from pentose) [] can increase the flux of the MEP pathway. In contrast, eukaryotes employ the mevalonate (MVA) pathway to synthesize IPP. In S. cerevisiae, cytosolic acetyl-CoA generation can be promoted via the pyruvate dehydrogenase bypass or novel phosphoketolase shunt []. The newly discovered isoprenoid alcohol (IPA) pathway can convert pyruvate and acetyl-CoA to IPP and DMAPP [].

Automatic matches of the figure's words to Homo sapiens gene names (unchecked): CIT, MAL, KLHL27
